Szappanos2011_GeneticInteractionNetwork_YeastMetabolism (BioModels MODEL1107190000): Anaplerotic reactions
Organism: Saccharomyces cerevisiae
10 reactions and 11 genes.

- D Fructose 1 6 bisphosphate + H2O -> D Fructose 6 phosphate + Phosphate in the cytosol. fructose bisphosphatase (EC 3.1.3.11), encoded by FBP1 [YLR377C].
- Isocitrate -> Glyoxylate + Succinate in the cytosol. Isocitrate lyase (EC 4.1.3.1), encoded by ICL1 [YER065C].
- Acetyl CoA + Glyoxylate + H2O -> CoA + H + L Malate in the peroxisome. malate synthase (EC 4.1.3.2), encoded by DAL7 [YIR031C] or MLS1 [YNL117W].
- H2O + Oxaloacetate + Propanoyl CoA -> 2 Methylcitrate + CoA + H in the mitochondria. 2 methylcitrate synthase (EC 4.1.3.31), encoded by CIT3 [YPR001W].
- 2 Methylcitrate <-> methylisocitrate in the mitochondria. aconitase mitochondrial (EC 4.2.1.3), encoded by PDH1 [YPR002W].
- methylisocitrate -> Pyruvate + Succinate in the mitochondria. methylisocitrate lyase (EC 4.1.3.30), encoded by ICL2 [YPR006C].
- L Malate + NAD+ -> CO2 + Nicotinamide adenine dinucleotide reduced + Pyruvate in the mitochondria. malic enzyme NAD mitochondrial (EC 1.1.1.38), encoded by MAE1 [YKL029C].
- L Malate + NADP+ -> CO2 + Nicotinamide adenine dinucleotide phosphate reduced + Pyruvate in the mitochondria. malic enzyme NADP mitochondrial (EC 1.1.1.40), encoded by MAE1 [YKL029C].
- ATP + Bicarbonate + Pyruvate -> ADP + H + Oxaloacetate + Phosphate in the cytosol. pyruvate carboxylase (EC 6.4.1.1), encoded by PYC1 [YGL062W] or PYC2 [YBR218C].
- ATP + Oxaloacetate -> ADP + CO2 + Phosphoenolpyruvate in the cytosol. phosphoenolpyruvate carboxykinase (EC 4.1.1.49), encoded by PCK1 [YKR097W].